# NFIC (nuclear factor I C)

Organism: Homo sapiens
Source: TRRUST v2
Content: regulatory links found by sentence-based text mining and checked by hand

Activated targets (8):
- CYP17A1 (cytochrome P450 family 17 subfamily A member 1): PMID 14684846, 11463853
- FHL5 (four and a half LIM domains 5): PMID 16565071
- C4BPB (complement component 4 binding protein beta): PMID 8598458
- CCL2 (C-C motif chemokine ligand 2): PMID 16206198
- SLC34A2 (solute carrier family 34 member 2): PMID 15458926
- SMUG1 (single-strand-selective monofunctional uracil-DNA glycosylase 1): PMID 14642566
- IRS2 (insulin receptor substrate 2): PMID 19755487
- HMGB1 (high mobility group box 1): PMID 11245470

Repressed targets (3):
- CYP1A1 (cytochrome P450 family 1 subfamily A member 1): PMID 10490621
- ITGA5 (integrin subunit alpha 5): PMID 18775869
- MATN1 (matrilin 1): PMID 7730325

Targets, direction not stated (16):
- CSH1 (chorionic somatomammotropin hormone 1): PMID 10715552
- VWF (von Willebrand factor): PMID 11895773
- JUN (Jun proto-oncogene, AP-1 transcription factor subunit): PMID 10403485
- FABP7 (fatty acid binding protein 7): PMID 10896661, 19540848, 21771320
- POLD2 (DNA polymerase delta 2, accessory subunit): PMID 10978529
- POLE2 (DNA polymerase epsilon 2, accessory subunit): PMID 11433027
- GTF3C1 (general transcription factor IIIC subunit 1): PMID 11118217
- GUCY1B1 (guanylate cyclase 1 soluble subunit beta 1): PMID 14504408
- COL18A1 (collagen type XVIII alpha 1 chain): PMID 11093745
- HSD11B2 (hydroxysteroid 11-beta dehydrogenase 2): PMID 17551100
- GTF3C2 (general transcription factor IIIC subunit 2): PMID 11118217
- TFPI2 (tissue factor pathway inhibitor 2): PMID 12757776
- COL1A1 (collagen type I alpha 1 chain): PMID 10082137, 7504695
- GFAP (glial fibrillary acidic protein): PMID 19540848
- ALAS1 (5'-aminolevulinate synthase 1): PMID 15123725
- HGF (hepatocyte growth factor): PMID 10860846
